Left side:
- sphing-4-enine 1-phosphate [sphingosine 1-phosphate(1−)] (inside): CHEBI:60119; formula C18H37NO5P, charge -1; SMILES CCCCCCCCCCCCC/C=C/[C@@H](O)[C@@H]([NH3+])COP(=O)([O-])[O-]
- ATP [ATP(4−)]: CHEBI:30616; formula C10H12N5O13P3, charge -4; SMILES Nc1ncnc2c1ncn2[C@@H]1O[C@H](COP(=O)([O-])OP(=O)([O-])OP(=O)([O-])[O-])[C@@H](O)[C@H]1O
- H2O [water]: CHEBI:15377; formula H2O, charge 0; SMILES O
Right side:
- sphing-4-enine 1-phosphate [sphingosine 1-phosphate(1−)] (outside): CHEBI:60119; formula C18H37NO5P, charge -1; SMILES CCCCCCCCCCCCC/C=C/[C@@H](O)[C@@H]([NH3+])COP(=O)([O-])[O-]
- ADP [ADP(3−)]: CHEBI:456216; formula C10H12N5O10P2, charge -3; SMILES Nc1ncnc2c1ncn2[C@@H]1O[C@H](COP(=O)([O-])OP(=O)([O-])[O-])[C@@H](O)[C@H]1O
- phosphate [hydrogenphosphate]: CHEBI:43474; formula HO4P, charge -2; SMILES O=P([O-])([O-])O
- H(+) [hydron]: CHEBI:15378; formula H, charge 1; SMILES [H+]
Reaction SMILES (left to right): CCCCCCCCCCCCC/C=C/[C@@H](O)[C@@H]([NH3+])COP(=O)([O-])[O-].NC1=NC=NC2=C1N=CN2[C@@H]1O[C@H](COP(=O)([O-])OP(=O)([O-])OP(=O)([O-])[O-])[C@@H](O)[C@H]1O.[H]O[H]>>CCCCCCCCCCCCC/C=C/[C@@H](O)[C@@H]([NH3+])COP(=O)([O-])[O-].NC1=NC=NC2=C1N=CN2[C@@H]1O[C@H](COP(=O)([O-])OP(=O)([O-])[O-])[C@@H](O)[C@H]1O.O=P([O-])([O-])O.[H+]
Status: approved, transport across a membrane, chemically balanced.

Enzymes curated in Swiss-Prot (13 proteins, 9 organisms):
- Homo sapiens (Human): ABCC1, ATP-binding cassette sub-family C member 1 (P33527; physiological direction left-to-right; experimental; PMID:17050692); ABCG2, Broad substrate specificity ATP-binding cassette transporter ABCG2 (Q9UNQ0; physiological direction left-to-right; experimental; PMID:20110355)
- Rattus norvegicus (Rat): Abcg2, Broad substrate specificity ATP-binding cassette transporter ABCG2 (Q80W57; physiological direction left-to-right; by similarity); Abcc1, ATP-binding cassette sub-family C member 1 (Q8CG09; physiological direction left-to-right; experimental; PMID:17050692)
- Bos taurus (Bovine): ABCG2, Broad substrate specificity ATP-binding cassette transporter ABCG2 (Q4GZT4; physiological direction left-to-right; by similarity); ABCC1, ATP-binding cassette sub-family C member 1 (Q8HXQ5; physiological direction left-to-right; by similarity)
- Canis lupus familiaris (Dog) (Canis familiaris): ABCC1, ATP-binding cassette sub-family C member 1 (Q6UR05; physiological direction left-to-right; by similarity)
- Gallus gallus (Chicken): ABCC1, Multidrug resistance-associated protein 1 (Q5F364; physiological direction left-to-right; by similarity)
- Macaca fascicularis (Crab-eating macaque) (Cynomolgus monkey): ABCC1, ATP-binding cassette sub-family C member 1 (Q864R9; physiological direction left-to-right; by similarity)
- Macaca mulatta (Rhesus macaque): ABCG2, Broad substrate specificity ATP-binding cassette transporter ABCG2 (Q5MB13; physiological direction left-to-right; by similarity)
- Mus musculus (Mouse): Abcc1, ATP-binding cassette sub-family C member 1 (O35379; physiological direction left-to-right; by similarity); Abcg2, Broad substrate specificity ATP-binding cassette transporter ABCG2 (Q7TMS5; physiological direction left-to-right; by similarity)
- Sus scrofa (Pig): ABCG2, Broad substrate specificity ATP-binding cassette transporter ABCG2 (Q8MIB3; physiological direction left-to-right; by similarity)

Literature: PMID:17050692

These participants make up RHEA:38951: sphing-4-enine 1-phosphate(in) + ATP + H2O = sphing-4-enine 1-phosphate(out) + ADP + phosphate + H(+)
Cross-references: Reactome R-HSA-9843721.2
